# C5a-C6a:N1a+*-*+O6a:C1b+O5a-C1b+O6a; C5a-C6a:N1a+*-*+O6a:C1b+O5a-C1b+O6a; C5a-C6a:N1a+*-*+O6a:C1b+O5a-C1b+O6a; C5a-C6a:N1a+*-*+O6a:C1b+O5a-C1b+O6a
KEGG reaction class RC01302 (atom-type changes at the reaction centre, the different atoms and the matched atoms)

## Substrate-product pairs
  Adenosyl cobyrinate a,c diamide / Adenosyl cobyrinate hexaamide

## Reactions
  Adenosyl cobyrinate a,c diamide + 4 L-Glutamine + 4 ATP + 4 H2O <=> Adenosyl cobyrinate hexaamide + 4 L-Glutamate + 4 Orthophosphate + 4 ADP (R05225)

## Pathways
  Porphyrin metabolism (rn00860)
  Metabolic pathways (rn01100)
  Biosynthesis of cofactors (rn01240)

## Orthologs
  adenosylcobyric acid synthase [EC:6.3.5.10] (K02232)
